Text mining of the figure suggests these Homo sapiens genes: B3GALT2, B4GALT2, CRADD, BACE1, PRSS8, XIAP, STAC3, PPARA, IFITM3, SLC35A1, PIGH, PIGT, ABCD1, COPB2, COPZ1, COPB1, THRSP, EIF3B, PLCH2, CALCOCO2, DMD, EIF3F, EIF3H, EIF2AK4, RAB10, RAB30, IQSEC1, RPS15A, RPS16, ADAT1, RPS20, RPS5, FUS, PPAN, SART1, PRPF31, SLU7, ATP6V0B, NUP43, NUTF2, CLK3, EFTUD2, PRPF8, LSM2, RBM34, HNRNPU, SF3B3, NUP107, CWC22, SNRPD2, AHCY, SNRPD3, RPS14, RPL13A, SF3B1, AQR, PRCC, YTHDC1, PCSK5, MOCS3, TGS1, SRP54, ATP6V0C, SNRPB, FBXL2, PSMB3, FHOD3, NXF1, 7491, NUP98, MT-ATP8, RAVER1, NDUFB8, NDUFB11, COPS8, PHYHIP, SAMM50, PFKL, NDUFB1, NDUFB9, GSK3A, CNTN5, ITGA11, SCYL3, CADM2, SIGLEC9, KRTCAP2, ESAM, MPZL1, PCDHGA1, CEACAM7

Caption: Using the influenza A virus lifecycle as a guide (), the candidate proteins from the human and fly screens were placed at the position most likely to be relevant to the virus using a database of annotations from Gene Ontology, KEGG, Reactome and OMIM (see methods). Computational mapping and supporting evidences were reviewed and refined manually (). The known molecular functions of the host factors were determined with the use of bioinformatics and multiple data sets (gray ovals). Host factors identified in the human siRNA screen (blue); the human orthologues of proteins identified in the fly-based screen (pink), factors which were found in both human and fly screens (green), and bridging proteins that were not detected, but none-the-less generate potentially insightful interactions (gray). Double borders signify the candidate is present in the Reactome influenza A virus infection pathway (). Solid lines between genes indicate a protein interaction in human or other speicies. Dotted lines indicate inferred interaction from literature or annotation. Viral RNA (vRNA), viral complementary RNA (cRNA).
Paper: IFITM Proteins Mediate the Innate Immune Response to Influenza A H1N1 Virus, West Nile Virus and Dengue Virus. Abraham L. Brass, et al. Cell. ;139(7):1243-1254. PMC2824905, F2
Pathway figure: IFITM Proteins Mediate the Innate Immune Response to Influenza A H1N1 Virus, West Nile Virus and Dengue Virus
